MNXR104813: Tetrahydrofolate uptake carrier, mitochondria

Reaction: PMF [side 1] + (6S)-5,6,7,8-tetrahydrofolate [side 1] = PMF [side 2] + (6S)-5,6,7,8-tetrahydrofolate [side 2]
Mass and charge balanced. Transport between compartments.
Compounds:
- PMF (MNXM01; mnx:PMF), H, charge 1, SMILES [H+]
- (6S)-5,6,7,8-tetrahydrofolate (MNXM1103936; chebi:57453), C19H21N7O6, charge -2, SMILES NC1=NC2=C(N[C@@H](CNC3=CC=C(C(=O)N[C@@H](CCC(=O)[O-])C(=O)[O-])C=C3)CN2)C(=O)N1

The same reaction in each source database:
- BiGG THFtm_1 (Tetrahydrofolate uptake carrier, mitochondria): H+ [mitochondrion] + 5,6,7,8-Tetrahydrofolate [mitochondrion] = H+ [cytosol] + 5,6,7,8-Tetrahydrofolate [cytosol]
- ModelSEED rxn34534 (Tetrahydrofolate uptake carrier, mitochondria; R_THFtm; Tetrahydrofolate uptake carrier): H+ [inside] + Tetrahydrofolate [inside] = H+ [outside] + Tetrahydrofolate [outside]
